Organism: Acinetobacter calcoaceticus

Sub-pathway: XMP from IMP
Step 1 of 1: Inosine-5'-monophosphate dehydrogenase, gene guaB, UniProt P31002, EC 1.1.1.205
  IMP + NAD(+) + H2O = XMP + NADH + H(+) [RHEA:11708]
  Cofactors: K(+)
  Regulation: Mycophenolic acid (MPA) is a non-competitive inhibitor that prevents formation of the closed enzyme conformation by binding to the same site as the amobile flap. In contrast, mizoribine monophosphate (MZP) is a competitive inhibitor that induces the closed conformation. MPA is a potent inhibitor of mammalian IMPDHs but a poor inhibitor of the bacterial enzymes. MZP is a more potent inhibitor of bacterial IMPDH.
  Function: Catalyzes the conversion of inosine 5'-phosphate (IMP) to xanthosine 5'-phosphate (XMP), the first committed and rate-limiting step in the de novo synthesis of guanine nucleotides, and therefore plays an important role in the regulation of cell growth.
  Evidence for the pathway: by sequence model

Pathway: XMP biosynthesis via de novo pathway (purine metabolism) in Acinetobacter calcoaceticus.
